ubiquinol(1) (cpd26399) in ModelSEED biochemistry

formula C14H20O4, charge 0, mass 252.0; SMILES COc1c(O)c(C)c(CC=C(C)C)c(O)c1OC; InChIKey TVLSKGDBUQMDPR-UHFFFAOYSA-N

Synonyms: ubiquinol-1

MetaCyc CPD0-2061

Formed in:
- NADPH + H+ + ubiquinone-1 => NADP + ubiquinol(1) (rxn36842, EC 1.6.5.2)
- NADH + H+ + ubiquinone-1 => NAD + ubiquinol(1) (rxn36843, EC 1.6.5.2)